MNXR204951: reaction in the MetaNetX namespace

Reaction: L-leucine + L-arginine + L-glutamate = Glutaminyl-Arginyl-Leucine + 2 H2O
Mass and charge balanced.
Compounds:
- L-leucine (MNXM1106761; chebi:57427), C6H13NO2, charge 0, SMILES CC(C)C[C@H]([NH3+])C(=O)[O-]
- L-arginine (MNXM739527; chebi:32682), C6H15N4O2, charge 1, SMILES NC(=[NH2+])NCCC[C@H]([NH3+])C(=O)[O-]
- L-glutamate (MNXM741173; chebi:29985), C5H8NO4, charge -1, SMILES [NH3+][C@@H](CCC(=O)[O-])C(=O)[O-]
- Glutaminyl-Arginyl-Leucine (MNXM1560616; vmhM:gluargleu), C17H32N6O6, charge 0, SMILES [H]/N=C(/N)NCCCC(N=C(O)C(N)CCC(=O)O)C(O)=NC(CC(C)C)C(=O)O
- H2O (WATER; mnx:WATER), H2O, charge 0, SMILES [H]O[H]

The same reaction in each source database:
- VMH GLUARGLEUr: 2 Water + Glutaminyl-Arginyl-Leucine => L-glutamate + L-arginine + L-leucine
